Protein: SND1 (staphylococcal nuclease and tudor domain containing 1)
Organism: Homo sapiens
Source: PhosphoSitePlus regulatory sites
Protein type: RNA-binding; Transcription, coactivator/corepressor
UniProt: Q7KZF4

Modified sites with a known effect (3):
- T103 phosphorylation: CFTIENKtPQGREYG | domain SNase | function: molecular association, regulation; intracellular localization; phosphorylation | process: cell cycle regulation; carcinogenesis, induced; DNA repair, induced; apoptosis, inhibited | protein binding: G3BP-1 (induced) | note: induces phosphorylation of AKT and H2AX; recruitment of SND1 into SGs (stress granules) | PMID 28011284; 35271349
- S426 phosphorylation: VDYIRPAsPATETVP | domain SNase | process: cell cycle regulation; transcription, induced | note: gene transcriptional activation of cyclin A and E2F-1 | PMID 25627688
- T429 phosphorylation: IRPASPAtETVPAFS | domain SNase | process: cell cycle regulation; transcription, induced | note: gene transcriptional activation of cyclin A and E2F-1 | PMID 25627688
